bis(guanylyl tungstenpterin) cofactor biosynthesis (MetaCyc pathway; reactions matched in BKMS-react)

- molybdenum cofactor guanylyltransferase (EC 2.7.7.77) [Escherichia coli K-12 mobA; Bacillus subtilis subsp. subtilis str. 168 mobA]: bis(tungstenpterin) cofactor + GTP + H+ = bis(guanylyl tungstenpterin) cofactor + diphosphate
   note: natural substrates, protein
   ids: MetaCyc RXN-21295
Gene names in square brackets are Swiss-Prot proteins with that EC number.